L-isoleucine biosynthesis in Escherichia coli O9:H4 (strain HS)

Class: Amino-acid biosynthesis

Sub-pathway: L-isoleucine from 2-oxobutanoate
Step 2 of 4: Ketol-acid reductoisomerase (NADP(+)), gene ilvC (EcHS_A3990), UniProt A8A6N0, EC 1.1.1.86
  (2R)-2,3-dihydroxy-3-methylbutanoate + NADP(+) = (2S)-2-acetolactate + NADPH + H(+) [RHEA:22068]
  (2R,3R)-2,3-dihydroxy-3-methylpentanoate + NADP(+) = (S)-2-ethyl-2-hydroxy-3-oxobutanoate + NADPH + H(+) [RHEA:13493]
  Cofactors: Mg(2+)
  Function: Involved in the biosynthesis of branched-chain amino acids (BCAA). Catalyzes an alkyl-migration followed by a ketol-acid reduction of (S)-2-acetolactate (S2AL) to yield (R)-2,3-dihydroxy-isovalerate. In the isomerase reaction, S2AL is rearranged via a Mg-dependent methyl migration to produce 3-hydroxy-3-methyl-2-ketobutyrate (HMKB). In the reductase reaction, this 2-ketoacid undergoes a metal-dependent reduction by NADPH to yield (R)-2,3-dihydroxy-isovalerate.
  Evidence for the pathway: by sequence model
Step 3 of 4: Dihydroxy-acid dehydratase, gene ilvD (EcHS_A3988), UniProt A8A6M7, EC 4.2.1.9
  (2R)-2,3-dihydroxy-3-methylbutanoate => 3-methyl-2-oxobutanoate + H2O [RHEA:24809]
  (2R,3R)-2,3-dihydroxy-3-methylpentanoate => (S)-3-methyl-2-oxopentanoate + H2O [RHEA:27694]
  Cofactors: [2Fe-2S] cluster, Mg(2+)
  Function: Functions in the biosynthesis of branched-chain amino acids. Catalyzes the dehydration of (2R,3R)-2,3-dihydroxy-3-methylpentanoate (2,3-dihydroxy-3-methylvalerate) into 2-oxo-3-methylpentanoate (2-oxo-3-methylvalerate) and of (2R)-2,3-dihydroxy-3-methylbutanoate (2,3-dihydroxyisovalerate) into 2-oxo-3-methylbutanoate (2-oxoisovalerate), the penultimate precursor to L-isoleucine and L-valine, respectively.
  Evidence for the pathway: by sequence model
